Reaction: (7Z,10Z,13Z,16Z,19Z)-docosapentaenoyl-CoA [side 1] = (7Z,10Z,13Z,16Z,19Z)-docosapentaenoyl-CoA [side 2]
Mass and charge balanced. Transport between compartments.
Compounds:
- (7Z,10Z,13Z,16Z,19Z)-docosapentaenoyl-CoA (MNXM1104511; chebi:73870), C43H64N7O17P3S, charge -4, SMILES CC/C=C\C/C=C\C/C=C\C/C=C\C/C=C\CCCCCC(=O)SCCNC(=O)CCNC(=O)[C@H](O)C(C)(C)COP(=O)([O-])OP(=O)([O-])OC[C@H]1O[C@@H](N2C=NC3=C2N=CN=C3N)[C@H](O)[C@@H]1OP(=O)([O-])[O-]

The same reaction in each source database:
- BiGG: Clupanodonyl CoA [peroxisome] = Clupanodonyl CoA [cytosol]
- VMH: clupanodonyl CoA [cytosol] => clupanodonyl CoA [peroxisome]

Names: Fatty acid intracellular transport

Source identifiers: BiGG CLPNDCOAtx, VMH CLPNDCOAtx
MetaNetX MNXR96770
